Pathway figure: Upstream Regulation of the mTOR Signaling Pathway
Paper: The Role of Mammalian Target of Rapamycin (mTOR) and Adenosine Monophosphate-Activated Protein Kinase (AMPK) Signaling in Skeletal Muscle Hypertrophy: A Literature Review With Implications for Health and Disease. Alexander Muacevic, et al. Cureus. 2025 Nov 3;17(11). PMC12675965, F10
Possible Homo sapiens genes, matched automatically to the figure's text: IGF1, TSC2, TSC1, SLC38A9, RHEB, CASTOR1, SAMTOR

Caption: mTORC1 activity is tightly controlled by upstream nutrient and growth factor signals. Growth factor signaling through the MAPK/ERK cascade leads to ERK- and Rsk-mediated phosphorylation of TSC2, inactivating the TSC1/TSC2 complex and enabling Rheb to remain in its active GTP-bound state, thereby stimulating mTORC1. Insulin and IGF-1 signaling similarly activate mTORC1 through the PI3K/Akt pathway, where Akt phosphorylates TSC2 at multiple residues, disrupting its GAP activity and localization, further sustaining Rheb activation.Amino acids regulate mTORC1 via Rag GTPases, which recruit the mTORC1 complex to the lysosomal surface for activation by Rheb-GTP. Rag activity is coordinated by the GATOR complexes and nutrient sensors: Sestrin2 (leucine sensor), CASTOR1 (arginine sensor), SLC38A9 (lysosomal arginine sensor), and SAMTOR (methionine/SAM sensor). These sensing mechanisms ensure that mTORC1 activation occurs only under nutrient-rich conditions, enabling synergistic integration of growth factor and amino acid signals.Image credits: Figure created by the author using information from [1,27-42]
